gamma-glutamylcysteine
Caenorhabditis elegans, Comparative Toxicogenomics Database, MeSH C017341

Effects on cell and tissue processes:
- GSR-1 protein affects the reaction [[juglone results in increased detection of oxidative stress] which results in increased abundance of gamma-glutamylcysteine], in Body Regions (PMID 23593298)
- [juglone results in increased detection of oxidative stress] which results in increased abundance of gamma-glutamylcysteine, in Body Regions (PMID 23593298)
